Oxysterols in the Immune Response to Bacterial and Viral Infections
Oxysterols in the Immune Response to Bacterial and Viral Infections. Cheng Xiang Foo, et al. Cells. 2022 Jan;11(2):201. PMC8773517, F2

Mechanisms of oxysterol action in bacterial infections. Several oxysterols have host protective roles against bacterial pathogens. (a) In LPS models of infection, the anti-inflammatory role of the CH25H/25-OHC axis has been demonstrated in several macrophage models. In murine alveolar macrophages, 25-OHC administration led to a reduction in inflammation markers (TNFα, IL-6) though mechanisms yet to be elucidated. In BMDMs, 25-OHC represses cholesterol production by preventing SREBP2 translocation to the nucleus, preventing cholesterol-mediated mitochondrial dysfunction and the subsequent downstream inflammatory response. (b) 25-OHC prevents the bacterial entry of Listeria monocytogenes and Shigella flexneri through the ACAT-dependent remodeling of cholesterol on cell membranes. In addition, CH25H/25-OHC protects against CDCs-induced pore damage by similar mechanisms, preventing CDCs from binding to cell membranes. (c) In Mycobacterium tuberculosis (Mtb) infection, the GPR183/7α,25-OHC axis negatively regulates the type I IFN pathway and promotes autophagy, limiting mycobacterial growth in primary human monocytes. In addition, in human macrophages (THP-1s and monocyte-derived macrophages) Mtb-induced IL-36 facilitates the production of 25-OHC and 27-OHC, which inhibits cholesterol synthesis by activating LXR downstream.

Automatic matches of the figure's words to Homo sapiens gene names (unchecked): CH25H, GPR183, IRF3, IRF7, CYP27A1
